MNXR157343: Fatty Acid Beta Oxidation (C14:3->C12:3), Peroxisomal

Reaction: NADH + acetyl-CoA + H(+) + H2O2 + 3,6,9-Dodecatrienoyl Coenzyme A = CoA + O2 + 5,8,11-Tetradecatrienoyl Coenzyme A + NAD(+) + H2O
Mass and charge balanced.

The same reaction in each source database:
- BiGG FAOXC143C123x (Fatty Acid Beta Oxidation (C14:3->C12:3), Peroxisomal): Acetyl-CoA + Hydrogen peroxide + H+ + Nicotinamide adenine dinucleotide - reduced + 3,6,9-Dodecatrienoyl Coenzyme A = Coenzyme A + H2O H2O + Nicotinamide adenine dinucleotide + O2 O2 + 5,8,11-Tetradecatrienoyl Coenzyme A
